MetaCyc pathway: phytocassanes biosynthesis, shared reactions

12 reactions in ModelSEED biochemistry, ordered through shared intermediates.

1. rxn16707 | ent-cassa-12,15-diene,NADPH:oxygen 11-oxidoreductase | NADPH + O2 + H+ + ent-Cassa-12,15-diene => H2O + NADP + ent-11beta-Hydroxycassa-12,15-diene | EC 1.14.13.145
2. rxn44022 | unnamed reaction | ent-11beta-Hydroxycassa-12,15-diene => (3alpha,14alpha)-3-hydroxy-14-methyl-13-vinylpodocarp-12-en-11-one
3. rxn41733 | unnamed reaction | O2 + Reduced flavin + (3alpha,14alpha)-3-hydroxy-14-methyl-13-vinylpodocarp-12-en-11-one <=> H2O + H+ + Flavin + (2alpha,3alpha,14alpha)-2,3-dihydroxy-14-methyl-13-vinylpodocarp-12-en-11-one
4. rxn43595 | ent-cassa-12,15-diene hydroxylase | O2 + ent-Cassa-12,15-diene + Reduced flavin <=> H2O + H+ + Flavin + 3alpha-hydroxy-ent-cassa-12,15-diene
5. rxn45910 | unnamed reaction | 2 O2 + 2 Reduced flavin + 3alpha-hydroxy-ent-cassa-12,15-diene <=> 3 H2O + 2 H+ + 2 Flavin + (3alpha,14alpha)-3-hydroxy-14-methyl-13-vinylpodocarp-12-en-11-one
6. rxn44222 | unnamed reaction | O2 + ent-Cassa-12,15-diene + Reduced flavin <=> H2O + H+ + Flavin + ent-11beta-Hydroxycassa-12,15-diene | EC 1.14.14.112
7. rxn44622 | unnamed reaction | O2 + ent-Cassa-12,15-diene + Reduced flavin <=> H2O + H+ + Flavin + ent-cassa-12,15-dien-2beta-ol
8. rxn40995 | unnamed reaction | O2 + Reduced flavin + ent-cassa-12,15-dien-2beta-ol <=> 2 H2O + H+ + Flavin + ent-cassa-12,15-dien-2-one
9. rxn44580 | unnamed reaction | O2 + Reduced flavin + ent-cassa-12,15-dien-2-one <=> H2O + H+ + Flavin + ent-3beta-hydroxycassa-12,15-dien-2-one
10. rxn46939 | unnamed reaction | O2 + Reduced flavin + ent-3beta-hydroxycassa-12,15-dien-2-one <=> H2O + H+ + Flavin + (2alpha,3alpha,14alpha)-2,3-dihydroxy-14-methyl-13-vinylpodocarp-12-en-11-one
11. rxn41614 | unnamed reaction | O2 + Reduced flavin + ent-cassa-12,15-dien-2beta-ol <=> H2O + H+ + Flavin + 2alpha-hydroxy-ent-cassadiene
12. rxn44684 | unnamed reaction | O2 + Reduced flavin + 2alpha-hydroxy-ent-cassadiene <=> 2 H2O + H+ + Flavin + ent-3beta-hydroxycassa-12,15-dien-2-one

Classes: Terpenoid Phytoalexin Biosynthesis; Phytoalexin Biosynthesis; Diterpenoid Biosynthesis; Terpenoid Biosynthesis; Secondary Metabolite Biosynthesis